Proposed model for melatonin-mediated saline-alkali tolerance in F
Exogenous Melatonin Confers Salt-Alkali Tolerance in Fraxinus mandshurica by Orchestrating Resource Allocation and Activating Phenylpropanoid-Mediated Defenses. Junqi Yu, et al. Plants (Basel). 2026 Feb;15(3). PMC12899434, F9

A proposed model for melatonin-mediated saline-alkali tolerance in F. mandshurica. Exogenous melatonin alleviates stress by (1) protecting the photosynthetic apparatus and (2) enhancing the antioxidant enzyme system. Concurrently, it (3) reprograms central carbon metabolism, redirecting flux from starch/sucrose metabolism into the phenylpropanoid biosynthesis pathway, which produces compounds for lignin deposition (physical reinforcement) and antioxidant phenolics (chemical defense). These coordinated responses collectively lead to improved growth and stress tolerance. In this schematic, red indicates stress/impairment, blue indicates melatonin treatment/protective effects, and gray indicates inactive pathways. Solid arrows indicate pathways strongly supported by the data; dynamic arrows indicate putative relationships, Upward arrows (↑) denote increase or upregulation, and downward arrows (↓) denote decrease or downregulation
